60 kDa chaperonin (groL, b4143, UniProt P0A6F5)

Organism: Escherichia coli K-12 MG1655
EC: 5.6.1.7
General function: virion assembly
Specific function: Prevents misfolding and promotes the refolding and proper assembly of unfolded polypeptides generated under stress conditions.Essential for the growth of the bacteria and the assembly of several bacteriophages. Also plays a role in coupling between replication of the F plasmid and cell division of the cell.

Gene Ontology
Function: ATP binding; ATPase activity; cell cycle; cell division; cytosol; identical protein binding; membrane; protein folding; protein refolding; response to heat; unfolded protein binding; virion assembly